Automatic matches of the figure's words to Homo sapiens gene names (unchecked): GAPDH, THRB, THRA, CS

Caption: CsrA regulates the tricarboxylic acid cycle and amino acid metabolism. The frame filled with yellow represents different pathways of amino acids. The red arrow represents differential expression only in the proteome, the purple arrow represents differential expression in both the transcriptome and proteome, and the blue arrows represent differential expression only in the transcriptome. The black arrows indicate no difference
Paper: Integrated Transcriptomic and Proteomic Analyses Reveal CsrA-Mediated Regulation of Virulence and Metabolism in Vibrio alginolyticus. Bing Liu, et al. Microorganisms. 2025 Jul;13(7). PMC12298160, F4
Pathway figure: CsrA regulates the tricarboxylic acid cycle and amino acid metabolism
